Central Metabolism in Synechocystis sp. PCC 6803
Subsystem of iSynCJ816, a genome-scale metabolic model of Synechocystis sp. PCC 6803. It holds 1 reaction and 1 gene.
The model file names no subsystems; reactions are grouped by the subsystem or pathway that their identifiers have in BiGG, VMH, KEGG or MetaCyc, so a group may be only a fragment of its pathway.

1. Glycerol-3-phosphate dehydrogenase (FAD) (G3PD), EC 1.1.99.5, 1.1.5.3
   FAD + Glycerol 3-phosphate -> Dihydroxyacetone phosphate + FADH2  (cytosol)
   Genes: SGL_RS11080